Reaction: (2RS)-4-Arsono-2-hydroxybutanoate (MNXM165275) + ATP (MNXM3) = (2RS)-4-Arsono-2-hydroxybutanoyl phosphate (MNXM165276) + ADP (MNXM40333)
Not balanced or not checked.
Compounds:
- (2RS)-4-Arsono-2-hydroxybutanoate (MNXM165275; sabiorkM:22785), C4H9AsO6, charge 0, SMILES O=C(O)C(O)CC[As](=O)(O)O
- ATP (MNXM3; chebi:30616), C10H12N5O13P3, charge -4, SMILES NC1=NC=NC2=C1N=CN2[C@@H]1O[C@H](COP(=O)([O-])OP(=O)([O-])OP(=O)([O-])[O-])[C@@H](O)[C@H]1O
- (2RS)-4-Arsono-2-hydroxybutanoyl phosphate (MNXM165276; sabiorkM:22786)
- ADP (MNXM40333; chebi:456216), C10H12N5O10P2, charge -3, SMILES NC1=NC=NC2=C1N=CN2[C@@H]1O[C@H](COP(=O)([O-])OP(=O)([O-])[O-])[C@@H](O)[C@H]1O

The same reaction in each source database:
- SABIO-RK: ATP + (2RS)-4-Arsono-2-hydroxybutanoate = ADP + (2RS)-4-Arsono-2-hydroxybutanoyl phosphate

Names: phosphoglycerate kinase
EC numbers: 2.7.2.3 (phosphoglycerate kinase)
Source identifiers: SABIO-RK 8189
MetaNetX MNXR133750
